MNXR173441: R05840

Reaction: D-alanine + 2-oxobutanoate + glycolaldehyde = pyridoxine
Not balanced or not checked.
Compounds:
- D-alanine (MNXM1105731; chebi:57416), C3H7NO2, charge 0, SMILES C[C@@H]([NH3+])C(=O)[O-]
- 2-oxobutanoate (MNXM159; chebi:16763), C4H5O3, charge -1, SMILES CCC(=O)C(=O)[O-]
- glycolaldehyde (MNXM734590; chebi:17071), C2H4O2, charge 0, SMILES O=CCO
- pyridoxine (MNXM419; chebi:16709), C8H11NO3, charge 0, SMILES CC1=NC=C(CO)C(CO)=C1O

The same reaction in each source database:
- ModelSEED rxn15554 (R05840): 2-Oxobutyrate + D-Alanine + Glycolaldehyde = Pyridoxol
